DYNLL2: pathway-derived functional interactions
Reactome functional interaction network. Organism: Homo sapiens.

- DYNLL2 acts on [activation] AR, FKBP4, HSP90AA1, HSP90AB1, NR3C1, NR3C2, PGR, PTGES3.
- DYNLL2 is acted on by [activation] RAB18, RAB3GAP1, RAB3GAP2.
- DYNLL2 is acted on by [catalysis, same complex, shared input] PLK1.
- DYNLL2 is acted on by [catalysis] ATG101, ATG13, CCNB1, CCNB2, CDK1, ESPL1, MAPK8, PRKAA1, PRKAA2, PRKAB1, PRKAB2, PRKAG1, PRKAG2, PRKAG3, RB1CC1, ULK1.
- DYNLL2 is functionally linked, without direction, to [same complex, same reaction, shared input] CDC42, DIAPH2.
- DYNLL2 is functionally linked, without direction, to [same complex, shared input] ACTR10, ACTR1A, AHCTF1, AMBRA1, ANK1, ANK2, ANK3, ARCN1, ARL13B, ATG14, AURKB, B9D2, BECN1, BET1, BICD1, BIRC5, BUB1, BUB1B, BUB3, CAPZA1, CAPZA2, CAPZA3, CAPZB, CD55, CD59, CDC20, CDCA5, CDCA8, CENPA, CENPC, CENPE, CENPF, CENPH, CENPI, CENPK, CENPL, CENPM, CENPN, CENPO, CENPP, CENPQ, CENPS, CENPT, CENPU, CETN1, CFTR, CKAP5, CLASP1, CLASP2, CLIP1, CLUAP1, COPA, COPB1, COPB2, COPE, COPG1, COPG2, COPZ1, COPZ2, DCTN1, DCTN2, DCTN3, DCTN4, DCTN5, DCTN6, DSN1, DYNC1H1, DYNC1I1, DYNC1I2, DYNC1LI1, DYNC1LI2, EML4, ERCC6L, FOLR1, GALNT1, GALNT2, HDAC6, IFT122, IFT140, IFT172, IFT20, IFT22, IFT25, IFT27, IFT43, IFT46, IFT52, IFT56, IFT57, IFT70B, IFT74, IFT80, IFT81, IFT88, INCENP, INS, ITGB3BP, KDELR1, KIF18A, KIF2A, KIF2B, KIF2C, KIF3A, KIF3B, KIF3C, KIFAP3, KNL1, KNTC1, MAD1L1, MAD2L1, MAPRE1, MIS12, NDC80, NDE1, NDEL1, NSL1, NUDC, NUF2, NUP107, NUP133, NUP160, NUP37, NUP43, NUP85, NUP98, PAFAH1B1, PARK7, PCNT, PDS5A, PDS5B, PIK3C3, PIK3R4, PMF1, PPP1CC, RAB1B, RAB6A, RAD21, RANBP2, RANGAP1, RCC2, RPS27, RPS27A, SEC13, SEH1L, SGO1, SGO2, SKA1, SKA2, SMC1A, SMC3.
- DYNLL2 is functionally linked, without direction, to [same complex, shared input] SPC24, SPC25, SPDL1, SPTA1, SPTAN1, SPTB, SPTBN1, SPTBN2, SPTBN4, SPTBN5, STAG1, STAG2, TAOK1, TMED10, TMED2, TMED3, TMED7, TMED9, TRAF3IP1, TTC21B, UBA52, UBB, UBC, USO1, WAPL, WDR19, WDR35, XPO1, YKT6, ZW10, ZWILCH, ZWINT.
- DYNLL2 is functionally linked, without direction, to [same complex] BMF, DYNC2H1, DYNC2I1, DYNC2I2, DYNC2LI1, HAP1, HTT, TUBB, TUBB1, TUBB2A, TUBB2B, TUBB3, TUBB4A, TUBB4B, TUBB6, TUBB8.
- DYNLL2 is functionally linked, without direction, to [shared input] AAAS, ACTR1B, COG1, COG2, COG3, COG4, COG5, COG6, COG7, COG8, DYNLL1, GOLGA2, GOLGB1, GORASP1, HLA-DPA1, HLA-DPB1, HLA-DQA1, HLA-DQA2, HLA-DQB1, HLA-DQB2, HLA-DRA, HLA-DRB1, HLA-DRB3, HLA-DRB4, HLA-DRB5, KIF11, KIF15, KIF22, KIF23, KIF26A, KIF4A, KIF4B, KIF5A, KLC1, KLC2, NDC1, NUP153, NUP155, NUP188, NUP205, NUP210, NUP214, NUP35, NUP42, NUP50, NUP54, NUP58, NUP62, NUP88, NUP93, OSBPL1A, POM121, POM121C, RAB7A, RACGAP1, RAE1, RILP, TMEM115, TPR.